Pathway figure: General pathway showing metabolism, transport, and biodegradation of iron oxide NPs.Abbreviation: NPs, nanoparticles
Paper: Synthesis, characterization, applications, and challenges of iron oxide nanoparticles. Attarad Ali, et al. Nanotechnol Sci Appl. 2016;9:49-67. PMC4998023, F3
